alpha-D-GalNAc-(1->3)-alpha-D-GalNAc-diphospho-ditrans,octacis-undecaprenol (cpd31233) in ModelSEED biochemistry

formula C71H116N2O17P2, charge -2, mass 1332.7906; SMILES CC(=O)N[C@H]1[C@@H](O[C@H]2[C@@H](O)[C@@H](CO)O[C@H](OP(=O)([O-])OP(=O)([O-])OC/C=C(/C)CC/C=C(/C)CC/C=C(/C)CC/C=C(/C)CC/C=C(/C)CC/C=C(/C)CC/C=C(/C)CC/C=C(/C)CC/C=C(\C)CC/C=C(\C)CCC=C(C)C)[C@@H]2NC(C)=O)O[C@H](CO)[C@H](O)[C@@H]1O; InChIKey SGCLPRBYAHBRPD-QOZJJACASA-L

Synonyms: 2-acetamido-3-O-(2-acetamido-2-deoxy-alpha-D-galactopyranosyl)-2-deoxy-1-O-{[({[(2Z,6Z,10Z,14Z,18Z,22Z,26Z,30Z,34E,38E)-3,7,11,15,19,23,27,31,35,39,43-undecamethyltetratetraconta-2,6,10,14,18,22,26,30,34,38,42-undecaen-1-yl]oxy}phosphinato)oxy]phosphinato}-alpha-D-galactopyranose; N-acetyl-alpha-D-galactosaminyl-(1->3)-N-acetyl-alpha-D-galactosaminyldiphospho-ditrans,octacis-undecaprenol; alpha-D-GalNAc-(1->3)-alpha-D-GalNAc-PP-Und; alpha-D-GalNAc-(1->3)-alpha-D-GalNAc-di-trans,octa-cis-undecaprenyl diphosphate; alpha-D-GalNAc-(1->3)-alpha-D-GalNAc-diphospho-ditrans,polycis-undecaprenol(2-)

KEGG C20621; MetaCyc CPD-15431; ChEBI 73987

Formed in:
- UDP-N-acetyl-D-galactosamine + N-Acetyl-alpha-D-galactosaminyl-diphospho-ditrans,octacis-undecaprenol <=> UDP + H+ + alpha-D-GalNAc-(1->3)-alpha-D-GalNAc-diphospho-ditrans,octacis-undecaprenol (rxn40233, EC 2.4.1.306)
- N-Acetyl-alpha-D-galactosaminyl-diphospho-ditrans,octacis-undecaprenol + UDP-GalNAc <=> UDP + H+ + alpha-D-GalNAc-(1->3)-alpha-D-GalNAc-diphospho-ditrans,octacis-undecaprenol (rxn42570, EC 2.4.1.306)
Consumed in:
- UDP-galactose + alpha-D-GalNAc-(1->3)-alpha-D-GalNAc-diphospho-ditrans,octacis-undecaprenol <=> UDP + H+ + beta-D-Gal-(1->3)-alpha-D-GalNAc-(1->3)-alpha-D-GalNAc-diphospho-ditrans,octacis-undecaprenol (rxn40234, EC 2.4.1.307)
- UDP-D-galactopyranose + alpha-D-GalNAc-(1->3)-alpha-D-GalNAc-diphospho-ditrans,octacis-undecaprenol <=> UDP + H+ + beta-D-Gal-(1->3)-alpha-D-GalNAc-(1->3)-alpha-D-GalNAc-diphospho-ditrans,octacis-undecaprenol (rxn40770, EC 2.4.1.122)
- UDP-D-galactopyranose + alpha-D-GalNAc-(1->3)-alpha-D-GalNAc-diphospho-ditrans,octacis-undecaprenol <=> UDP + H+ + alpha-D-Gal-(1->4)-alpha-D-GalNAc-(1->3)-alpha-D-GalNAc-diphospho-ditrans,octacis-undecaprenol (rxn57114)
- UDP-glucose + alpha-D-GalNAc-(1->3)-alpha-D-GalNAc-diphospho-ditrans,octacis-undecaprenol <=> UDP + H+ + alpha-D-Glc-(1->4)-alpha-D-GalNAc-(1->3)-alpha-D-GalNAc-diphospho-ditrans,octacis-undecaprenol (rxn57272)